Clu: innate immunity interactions
Curated in InnateDB. Organism: Mus musculus.

- Hif1a physically associates with Clu promoter (physical association; Clu DNA). chromatin immunoprecipitation assay, epithelial cell, prostate adenocarcinoma cell line, PMID 24599003